Relations of Homo sapiens ENTPD8 in HumanCyc, through Pathway Commons
The pairs below are inferred automatically from reactions and complexes. Any citations are for those, not for the pair itself.

ENTPD8 catalyses a step that follows the step catalysed by ATP5F1A [PMID 12110673]; ATP5F1B [PMID 12110673]; ATP5F1C [PMID 12110673]; ATP5F1D [PMID 12110673]; ATP5F1E [PMID 12110673]; ATP5MC1 [PMID 12110673]; ATP5MC2 [PMID 12110673]; ATP5MC3 [PMID 12110673]; ATP5ME [PMID 12110673]; ATP5MF [PMID 12110673]; ATP5MG [PMID 12110673]; ATP5PB [PMID 12110673]; ATP5PD [PMID 12110673]; ATP5PF [PMID 12110673]; ATP5PO [PMID 12110673]; ATP6V0A1 [PMID 9572882, 9916796, 10888887, 18157129, 18632794, 19113919]; ATP6V0B [PMID 9572882, 9916796, 10888887, 18157129, 18632794, 19113919]; ATP6V0C [PMID 9572882, 9916796, 10888887, 18157129, 18632794, 19113919]; ATP6V0D1 [PMID 9572882, 9916796, 10888887, 18157129, 18632794, 19113919]; ATP6V0E1 [PMID 9572882, 9916796, 10888887, 18157129, 18632794, 19113919]; ATP6V1A [PMID 9572882, 9916796, 10888887, 18157129, 18632794, 19113919]; ATP6V1B2 [PMID 9572882, 9916796, 10888887, 18157129, 18632794, 19113919]; ATP6V1C1 [PMID 9572882, 9916796, 10888887, 18157129, 18632794, 19113919]; ATP6V1D [PMID 9572882, 9916796, 10888887, 18157129, 18632794, 19113919]; ATP6V1E1 [PMID 9572882, 9916796, 10888887, 18157129, 18632794, 19113919].
ENTPD8 catalyses a step that follows the step catalysed by ATP6V1F [PMID 9572882, 9916796, 10888887, 18157129, 18632794, 19113919]; ATP6V1G1 [PMID 9572882, 9916796, 10888887, 18157129, 18632794, 19113919]; ATP6V1H [PMID 9572882, 9916796, 10888887, 18157129, 18632794, 19113919]; ATPAF1 [PMID 12110673]; ATPAF2 [PMID 12110673]; CA1; CA10; CA11; CA13; CA3; CA4; CA5A; CA5B; CA5BP1; CA6; CA7; CA8; CA9; CAT [PMID 10666617, 12872997]; GUK1 [PMID 8663313]; MT-ATP6 [PMID 12110673]; MT-ATP8 [PMID 12110673]; NADK [PMID 11594753]; NAXD [PMID 21994945]; NME1 [PMID 31912, 237878, 1968061, 3511062, 4380255, 8981046 and 4 more].
ENTPD8 catalyses a step that follows the step catalysed by NME2 [PMID 31912, 237878, 1968061, 3511062, 4380255, 8981046 and 4 more]; NME2P1; NME3 [PMID 31912, 237878, 1968061, 3511062, 4380255, 8981046 and 3 more]; NME4 [PMID 31912, 237878, 1968061, 3511062, 4380255, 8981046 and 4 more]; NME5 [PMID 31912, 237878, 1968061, 3511062, 4380255, 8981046 and 3 more]; NME6 [PMID 31912, 237878, 1968061, 3511062, 4380255, 8981046 and 3 more]; NME7 [PMID 31912, 237878, 1968061, 3511062, 4380255, 8981046 and 3 more]; NUDT10 [PMID 12121577]; NUDT11 [PMID 12121577]; NUDT5 [PMID 27257257]; PKLR [PMID 31912, 237878, 1968061, 3126495, 3511062, 4380255 and 4 more]; PKM [PMID 31912, 237878, 1854723, 1968061, 3511062, 4380255 and 4 more]; VDAC1; VDAC2; VDAC3; VPS9D1 [PMID 12110673].
ENTPD8 catalyses a step that precedes the step catalysed by AK1; AK2; AK3; AK4; AK5 [PMID 10215863]; AK7; AK8; AMPD1; AMPD2 [PMID 7646062, 15646034]; AMPD3; NT5C1A [PMID 8967393, 11133996]; NT5C1B; NT5C2; NT5C3A; NT5E.
ENTPD8 controls consumption of ADP(3-); ATP(4-); water.
ENTPD8 controls production of adenosine 5'-monophosphate(2-) [PMID 10681547, 15122917, 17095758].